Interplay between melatonin, YAP/TAZ, and metabolic pathways
Melatonin and Hippo Pathway: Is There Existing Cross-Talk?. Federica Lo Sardo, et al. Int J Mol Sci. 2017 Sep;18(9):1913. PMC5618562, F3

Interplay between melatonin, YAP/TAZ, and metabolic pathways. Melatonin (MLT) upregulates glucagon production and downregulates insulin production and signaling. Glucagon inhibits YAP/TAZ nuclear function through Gαs signaling. Conversely, insulin and GPCR signaling synergize to positively regulate nuclear YAP onto YAP/TEAD target genes. In addition, YAP/TAZ activate AKT and mTOR, which are part of the insulin signaling. In conclusion, melatonin may inhibit YAP/TAZ nuclear function by inducing glucagon expression and decreasing insulin expression. On the other hand, YAP/TAZ positively regulate insulin signaling, and, vice versa, insulin signaling positively regulates YAP, suggesting an antagonism between melatonin function and nuclear YAP/TAZ function. Arrows indicate activation, while dashed and blunt lines indicate inhibition. The figure also shows the interaction between the insulin receptor scaffold 4 (IRS4) with insulin receptor, integrins, and MT1/2 receptors potentially linking these transmembrane proteins at the cell membrane. IR = Insulin Receptor, IRS1/2/4 = insulin receptor scaffold 1/2/4.

Candidate Homo sapiens genes, from OCR of the figure and alias matching: IRS4, IRS1, MTOR, TBX5, CTNNB1
